PCDHGA8: pathway-derived functional interactions
Reactome functional interaction network. Organism: Homo sapiens.

PCDHGA8 is acted on by [catalysis, same complex, shared input] CTNNB1.
PCDHGA8 is functionally linked, without direction, to [same complex, shared input] ACTA1, ACTA2, ACTB, ACTBL2, ACTC1, ACTG1, ACTG2, CTNNA2.
PCDHGA8 is functionally linked, without direction, to [same complex] CTNNA1, CTNNA3, CTNNAL1.
PCDHGA8 is functionally linked, without direction, to [shared input] CDH1, CDH10, CDH11, CDH12, CDH13, CDH15, CDH16, CDH17, CDH18, CDH19, CDH20, CDH22, CDH23, CDH24, CDH3, CDH4, CDH5, CDH6, CDH7, CDH8, CDH9, CDHR1, CDHR2, CELSR1, CELSR2, CELSR3, DCHS1, FAT1, FAT2, PCDH1, PCDH10, PCDH11X, PCDH11Y, PCDH12, PCDH15, PCDH20, PCDH7, PCDH8, PCDH9, PCDHA1, PCDHA10, PCDHA11, PCDHA12, PCDHA13, PCDHA2, PCDHA3, PCDHA4, PCDHA5, PCDHA6, PCDHA7, PCDHA8, PCDHA9, PCDHAC1, PCDHAC2, PCDHB1, PCDHB10, PCDHB11, PCDHB12, PCDHB13, PCDHB14, PCDHB15, PCDHB16, PCDHB2, PCDHB3, PCDHB4, PCDHB5, PCDHB6, PCDHB7, PCDHB8, PCDHGA1, PCDHGA10, PCDHGA11, PCDHGA12, PCDHGA2, PCDHGA3, PCDHGA5, PCDHGA6, PCDHGA7, PCDHGB1, PCDHGB2, PCDHGB4, PCDHGB6, PCDHGB7, PCDHGC3, PCDHGC4, PCDHGC5.